Operon: yqaF to yqaN operon
Species: Bacillus subtilis 168
Database: SubtiWiki

Genes in order:
1. yqaF (BSU_26340): unknown
2. yqdA (BSU_26330): unknown
3. yqaG (BSU_26320): unknown
4. yqaH (BSU_26310): antagonist of [a protein]
5. yqaI (BSU_26300): unknown
6. yqaJ (BSU_26290): unknown
7. yqaK (BSU_26280): recombination protein
8. yqaL (BSU_26270): unknown
9. yqaM (BSU_26260): unknown
10. yqzO (BSU_26259): unknown
11. yqaN (BSU_26250): unknown

Sigma factor: sigA
Repressed by: sknR
